A KEGG reference pathway (all organisms) (part 2 of 2)

[Orthologs on the map]
  N-acetylglucosamine transport system permease protein (ngcG, K10202)
  polyol transport system substrate-binding protein (smoE, mtlE, K10227)
  polyol transport system permease protein (smoF, mtlF, K10228)
  polyol transport system permease protein (smoG, mtlG, K10229)
  alpha-glucoside transport system substrate-binding protein (aglE, ggtB, K10232)
  alpha-glucoside transport system permease protein (aglF, ggtC, K10233)
  alpha-glucoside transport system permease protein (aglG, ggtD, K10234)
  alpha-glucoside transport system ATP-binding protein (aglK, K10235)
  trehalose/maltose transport system substrate-binding protein (thuE, lpqY, K10236)
  trehalose/maltose transport system permease protein (thuF, sugA, K10237)
  trehalose/maltose transport system permease protein (thuG, sugB, K10238)
  cellobiose transport system substrate-binding protein (cebE, K10240)
  cellobiose transport system permease protein (cebF, K10241)
  cellobiose transport system permease protein (cebG, K10242)
  ribose transport system substrate-binding protein (rbsB, K10439): E. coli rbsB
  ribose transport system permease protein (rbsC, K10440): E. coli rbsC
  ribose transport system ATP-binding protein (rbsA, K10441) [EC 7.5.2.7]: E. coli rbsA
  L-arabinose transport system substrate-binding protein (araF, K10537): E. coli araF
  L-arabinose transport system permease protein (araH, K10538): E. coli araH
  L-arabinose transport system ATP-binding protein (araG, K10539) [EC 7.5.2.12]: E. coli araG
  methyl-galactoside transport system substrate-binding protein (mglB, K10540): E. coli mglB
  methyl-galactoside transport system permease protein (mglC, K10541): E. coli mglC
  methyl-galactoside transport system ATP-binding protein (mglA, K10542) [EC 7.5.2.11]: E. coli mglA
  D-xylose transport system substrate-binding protein (xylF, K10543): E. coli xylF
  D-xylose transport system permease protein (xylH, K10544): E. coli xylH
  D-xylose transport system ATP-binding protein (xylG, K10545) [EC 7.5.2.10]: E. coli xylG
  putative multiple sugar transport system substrate-binding protein (chvE, K10546)
  putative multiple sugar transport system permease protein (gguB, K10547)
  putative multiple sugar transport system ATP-binding protein (gguA, K10548) [EC 7.5.2.-]
  D-allose transport system substrate-binding protein (alsB, K10549): E. coli alsB
  D-allose transport system permease protein (alsC, K10550): E. coli alsC
  D-allose transport system ATP-binding protein (alsA, K10551) [EC 7.5.2.8]: E. coli alsA
  fructose transport system substrate-binding protein (frcB, K10552)
  fructose transport system permease protein (frcC, K10553)
  fructose transport system ATP-binding protein (frcA, K10554)
  AI-2 transport system substrate-binding protein (lsrB, K10555): E. coli lsrB
  AI-2 transport system permease protein (lsrC, K10556): E. coli lsrC
  AI-2 transport system permease protein (lsrD, K10557): E. coli lsrD
  AI-2 transport system ATP-binding protein (lsrA, ego, K10558): E. coli lsrA
  rhamnose transport system substrate-binding protein (rhaS, K10559)
  rhamnose transport system permease protein (rhaP, K10560)
  rhamnose transport system permease protein (rhaQ, K10561)
  rhamnose transport system ATP-binding protein (rhaT, K10562) [EC 7.5.2.-]
  galactofuranose transport system ATP-binding protein (ytfR, K10820) [EC 7.5.2.9]: E. coli ytfR
  oligopeptide transport system ATP-binding protein (oppF, K10823): E. coli oppF
  nickel transport system ATP-binding protein (nikE, cntF, K10824) [EC 7.2.2.11]: E. coli nikE
  ferric hydroxamate transport system ATP-binding protein (fhuC, K10829) [EC 7.2.2.16]: E. coli fhuC
  manganese/zinc transport system ATP-binding protein (psaB, scaC, K10830) [EC 7.2.2.5]
  taurine transport system ATP-binding protein (tauB, K10831) [EC 7.6.2.7]: E. coli tauB
  ATP-binding cassette, subfamily B, bacterial HlyB/CyaB (hlyB, cyaB, K11004)
  multidrug/hemolysin transport system ATP-binding protein (cylA, K11050)
  multidrug/hemolysin transport system permease protein (cylB, K11051)
  spermidine/putrescine transport system substrate-binding protein (potD, K11069): E. coli potD
  spermidine/putrescine transport system permease protein (potC, K11070): E. coli potC
  spermidine/putrescine transport system permease protein (potB, K11071): E. coli potB
  spermidine/putrescine transport system ATP-binding protein (potA, K11072) [EC 7.6.2.11]: E. coli potA
  putrescine transport system substrate-binding protein (potF, spuD, K11073): E. coli potF
  putrescine transport system permease protein (potI, spuH, K11074): E. coli potI
  putrescine transport system permease protein (potH, spuG, K11075): E. coli potH
  putrescine transport system ATP-binding protein (potG, spuF, K11076) [EC 7.6.2.16]: E. coli potG
  mannopine transport system substrate-binding protein (attC, K11077)
  mannopine transport system permease protein (attB, K11078)
  mannopine transport system permease protein (attA2, K11079)
  mannopine transport system ATP-binding protein (attA1, K11080)
  2-aminoethylphosphonate transport system substrate-binding protein (phnS, K11081)
  2-aminoethylphosphonate transport system permease protein (phnV, K11082)
  2-aminoethylphosphonate transport system permease protein (phnU, K11083)
  2-aminoethylphosphonate transport system ATP-binding protein (phnT, K11084)
  ATP-binding cassette, subfamily B, bacterial MsbA (msbA, K11085) [EC 7.5.2.6]: E. coli msbA
  manganese transport system substrate-binding protein (mntC, K11601)
  manganese transport system permease protein (mntB, K11602)
  manganese transport system ATP-binding protein (mntA, K11603) [EC 7.2.2.5]
  manganese/iron transport system substrate-binding protein (sitA, K11604)
  manganese/iron transport system permease protein (sitC, K11605)
  manganese/iron transport system permease protein (sitD, K11606)
  manganese/iron transport system ATP-binding protein (sitB, K11607)
  bacitracin transport system ATP-binding protein (bceA, vraD, K11631)
  bacitracin transport system permease protein (bceB, vraE, K11632)
  iron/zinc/manganese/copper transport system substrate-binding protein (mtsA, K11704)
  iron/zinc/manganese/copper transport system permease protein (mtsC, K11705)
  iron/zinc/manganese/copper transport system ATP-binding protein (mtsB, K11706)
  manganese/zinc/iron transport system substrate-binding protein (troA, mntA, K11707)
  manganese/zinc/iron transport system permease protein (troC, mntC, K11708)
  manganese/zinc/iron transport system permease protein (troD, mntD, K11709)
  manganese/zinc/iron transport system ATP- binding protein (troB, mntB, K11710) [EC 7.2.2.5]
  lipopolysaccharide export system permease protein (lptG, K11720): E. coli lptG
  bicarbonate transport system substrate-binding protein (cmpA, K11950)
  bicarbonate transport system permease protein (cmpB, K11951)
  bicarbonate transport system ATP-binding protein (cmpC, K11952) [EC 7.3.2.-]
  bicarbonate transport system ATP-binding protein (cmpD, K11953) [EC 7.3.2.-]
  neutral amino acid transport system substrate-binding protein (natB, K11954)
  neutral amino acid transport system permease protein (natC, K11955)
  neutral amino acid transport system permease protein (natD, K11956)
  neutral amino acid transport system ATP-binding protein (natA, K11957)
  neutral amino acid transport system ATP-binding protein (natE, K11958)
  urea transport system substrate-binding protein (urtA, K11959)
  urea transport system permease protein (urtB, K11960)
  urea transport system permease protein (urtC, K11961)
  urea transport system ATP-binding protein (urtD, K11962)
  urea transport system ATP-binding protein (urtE, K11963)
  ATP-binding cassette, subfamily C, bacterial, competence factor transporting protein (comA, K12292) [EC 3.4.22.-]
  dipeptide transport system substrate-binding protein (dppA, K12368): E. coli dppA
  dipeptide transport system permease protein (dppB, K12369): E. coli dppB
  dipeptide transport system permease protein (dppC, K12370): E. coli dppC
  dipeptide transport system ATP-binding protein (dppD, K12371): E. coli dppD
  dipeptide transport system ATP-binding protein (dppF, K12372): E. coli dppF
  ATP-binding cassette, subfamily C, type I secretion system permease/ATPase (hasD, prtD, K12536)
  ATP-binding cassette, subfamily C, bacterial LapB (lapB, K12541)
  ATP-binding cassette, subfamily B, bacterial CvaB/MchF/RaxB (cvaB, mchF, K13409)
  glutathione transport system substrate-binding protein (gsiB, K13889): E. coli gsiB
  glutathione transport system permease protein (gsiC, K13890): E. coli gsiC
  glutathione transport system permease protein (gsiD, K13891): E. coli gsiD
  glutathione transport system ATP-binding protein (gsiA, K13892): E. coli gsiA
  microcin C transport system substrate-binding protein (yejA, K13893): E. coli yejA
  microcin C transport system permease protein (yejB, K13894): E. coli yejB
  microcin C transport system permease protein (yejE, K13895): E. coli yejE
  microcin C transport system ATP-binding protein (yejF, K13896): E. coli yejF
  ATP-binding cassette, subfamily B, bacterial IrtA/YbtP (irtA, ybtP, K14698) [EC 7.-.-.-]
  ATP-binding cassette, subfamily B, bacterial IrtB/YbtQ (irtB, ybtQ, K14699) [EC 7.-.-.-]
  molybdate/tungstate transport system substrate-binding protein (wtpA, K15495)
  molybdate/tungstate transport system permease protein (wtpB, K15496)
  molybdate/tungstate transport system ATP-binding protein (wtpC, K15497) [EC 7.3.2.5, 7.3.2.6]
  taurine transport system substrate-binding protein (tauA, K15551): E. coli tauA
  taurine transport system permease protein (tauC, K15552): E. coli tauC
  sulfonate transport system substrate-binding protein (ssuA, K15553): E. coli ssuA
  sulfonate transport system permease protein (ssuC, K15554): E. coli ssuC
  sulfonate transport system ATP-binding protein (ssuB, K15555) [EC 7.6.2.14]: E. coli ssuB
  phthalate transport system substrate-binding protein (ophF, K15556)
  phthalate transport system permease protein (ophG, K15557)
  phthalate transport system ATP-binding protein (ophH, K15558)
  nitrate/nitrite transport system substrate-binding protein (nrtA, nasF, K15576)
  nitrate/nitrite transport system permease protein (nrtB, nasE, K15577)
  nitrate/nitrite transport system ATP-binding protein (nrtC, nasD, K15578) [EC 7.3.2.4]
  nitrate/nitrite transport system ATP-binding protein (nrtD, cynD, K15579)
  oligopeptide transport system substrate-binding protein (oppA, mppA, K15580): E. coli oppA, mppA
  oligopeptide transport system permease protein (oppB, K15581): E. coli oppB
  oligopeptide transport system permease protein (oppC, K15582): E. coli oppC
  oligopeptide transport system ATP-binding protein (oppD, K15583): E. coli oppD
  nickel transport system substrate-binding protein (nikA, cntA, K15584): E. coli nikA
  nickel transport system permease protein (nikB, cntB, K15585): E. coli nikB
  nickel transport system permease protein (nikC, cntC, K15586): E. coli nikC
  nickel transport system ATP-binding protein (nikD, cntD, K15587) [EC 7.2.2.11]: E. coli nikD
  putative hydroxymethylpyrimidine transport system substrate-binding protein (thiY, K15598)
  putative hydroxymethylpyrimidine transport system permease protein (thiX, K15599)
  putative hydroxymethylpyrimidine transport system ATP-binding protein (thiZ, K15600)
  ATP-binding cassette, subfamily D (ALD), peroxisomal long-chain fatty acid import protein (PXA, K15628) [EC 7.6.2.4]: budding yeast PXA2, PXA1
  arabinogalactan oligomer / maltooligosaccharide transport system substrate-binding protein (cycB, ganO, K15770)
  arabinogalactan oligomer / maltooligosaccharide transport system permease protein (ganP, mdxF, K15771)
  arabinogalactan oligomer / maltooligosaccharide transport system permease protein (ganQ, mdxG, K15772)
  ATP-binding cassette, subfamily C, bacterial CydC (cydC, K16012): E. coli cydC
  ATP-binding cassette, subfamily C, bacterial CydD (cydD, K16013): E. coli cydD
  ATP-binding cassette, subfamily C, bacterial CydCD (cydCD, K16014)
  dipeptide transport system substrate-binding protein (dppE, K16199)
  dipeptide transport system permease protein (dppB1, K16200)
  dipeptide transport system permease protein (dppC, K16201)
  dipeptide transport system ATP-binding protein (dppD, K16202)
  biotin transport system permease protein (bioN, K16783)
  biotin transport system ATP-binding protein (bioM, K16784) [EC 7.6.2.-]
  energy-coupling factor transport system permease protein (ecfT, K16785)
  energy-coupling factor transport system ATP-binding protein (ecfA1, K16786) [EC 7.-.-.-]
  energy-coupling factor transport system ATP-binding protein (ecfA2, K16787) [EC 7.-.-.-]
  fluoroquinolone transport system permease protein (K16905)
  fluoroquinolone transport system permease protein (K16906)
  fluoroquinolone transport system ATP-binding protein (K16907) [EC 7.6.2.-]
  nickel transport protein (cbiL, K16915)
  putative peptide transport system permease protein (yydJ, K16916)
  putative peptide transport system ATP-binding protein (yydI, K16917)
  acetoin utilization transport system permease protein (ytrF, K16918)
  acetoin utilization transport system permease protein (ytrC_D, K16919)
  acetoin utilization transport system ATP-binding protein (ytrE, K16920)
  acetoin utilization transport system ATP-binding protein (ytrB, K16921)
  L-cystine transport system substrate-binding protein (tcyJ, K16956)
  L-cystine transport system substrate-binding protein (tcyK, K16957)
  L-cystine transport system permease protein (tcyL, K16958)
  L-cystine transport system permease protein (tcyM, K16959)
  L-cystine transport system ATP-binding protein (tcyN, K16960) [EC 7.4.2.1]
  putative S-methylcysteine transport system substrate-binding protein (yxeM, K16961)
  putative S-methylcysteine transport system permease protein (yxeN, K16962)
  putative S-methylcysteine transport system ATP-binding protein (yxeO, K16963)
  arginine/lysine/histidine/glutamine transport system substrate-binding and permease protein (bgtB, K17062)
  arginine/lysine/histidine/glutamine transport system ATP-binding protein (bgtA, K17063) [EC 7.4.2.1]
  putative lysine transport system substrate-binding protein (lysX1, K17073)
  putative lysine transport system permease protein (lysX2, K17074)
  putative lysine transport system ATP-binding protein (lysY, K17076)
  arginine/lysine/histidine transport system permease protein (artQ, K17077)
  erythritol transport system substrate-binding protein (eryG, K17202)
  erythritol transport system permease protein (eryF, K17203)
  erythritol transport system ATP-binding protein (eryE, K17204)
  putative xylitol transport system substrate-binding protein (xltC, K17205)
  putative xylitol transport system permease protein (xltB, K17206)
  putative xylitol transport system ATP-binding protein (xltA, K17207)
  inositol transport system substrate-binding protein (ibpA, K17208)
  inositol transport system permease protein (iatP, K17209)
  inositol transport system ATP-binding protein (iatA, K17210)
  inositol transport system substrate-binding protein (K17213)
  inositol transport system permease protein (K17214)
  inositol transport system ATP-binding protein (K17215)
  arabinooligosaccharide transport system substrate-binding protein (araN, K17234)
  arabinooligosaccharide transport system permease protein (araP, K17235)
  arabinooligosaccharide transport system permease protein (araQ, K17236)
  inositol-phosphate transport system substrate-binding protein (inoE, K17237)
  inositol-phosphate transport system permease protein (inoF, K17238)
  inositol-phosphate transport system permease protein (inoG, K17239)
  inositol-phosphate transport system ATP-binding protein (inoK, K17240)
  alpha-1,4-digalacturonate transport system substrate-binding protein (aguE, K17241)
  alpha-1,4-digalacturonate transport system permease protein (aguF, K17242)
  alpha-1,4-digalacturonate transport system permease protein (aguG, K17243)
  putative chitobiose transport system substrate-binding protein (chiE, K17244)
  putative chitobiose transport system permease protein (chiF, K17245)
  putative chitobiose transport system permease protein (chiG, K17246)
  trehalose transport system substrate-binding protein (treS, K17311)
  trehalose transport system permease protein (treT, K17312)
  trehalose transport system permease protein (treU, K17313)
  trehalose transport system ATP-binding protein (treV, K17314)
  glucose/mannose transport system substrate-binding protein (gtsA, glcE, K17315)
  glucose/mannose transport system permease protein (gtsB, glcF, K17316)
  glucose/mannose transport system permease protein (gtsC, glcG, K17317)
  putative aldouronate transport system substrate-binding protein (lplA, K17318)
  putative aldouronate transport system permease protein (lplB, K17319)
  putative aldouronate transport system permease protein (lplC, K17320)
  glycerol transport system substrate-binding protein (glpV, K17321)
  glycerol transport system permease protein (glpP, K17322)
  glycerol transport system permease protein (glpQ, K17323)
  glycerol transport system ATP-binding protein (glpS, K17324)
  glycerol transport system ATP-binding protein (glpT, K17325)
  xylobiose transport system substrate-binding protein (bxlE, K17326)
  xylobiose transport system permease protein (bxlF, K17327)
  xylobiose transport system permease protein (bxlG, K17328)
  N,N'-diacetylchitobiose transport system substrate-binding protein (dasA, K17329)
  N,N'-diacetylchitobiose transport system permease protein (dasB, K17330)
  N,N'-diacetylchitobiose transport system permease protein (dasC, K17331)
  ATP-binding cassette, subfamily B, bacterial AbcA/BmrA (abcA, bmrA, K18104) [EC 7.6.2.2]
  ATP-binding cassette, subfamily B, tetracycline resistant protein (steA, tetA46, K18216)
  ATP-binding cassette, subfamily B, tetracycline resistant protein (steB, tetB46, K18217)
  macrolide transport system ATP-binding/permease protein (tylC, oleB, K18230)
  macrolide transport system ATP-binding/permease protein (msr, vmlR, K18231)
  oleandomycin transport system ATP-binding protein (oleC4, K18232)
  oleandomycin transport system permease protein (oleC5, K18233)
  ATP-binding cassette, subfamily B, multidrug efflux pump (efrA, efrE, K18887)
  ATP-binding cassette, subfamily B, multidrug efflux pump (efrB, efrF, K18888)
  ATP-binding cassette, subfamily B, multidrug efflux pump (mdlA, smdA, K18889): E. coli mdlA
  ATP-binding cassette, subfamily B, multidrug efflux pump (mdlB, smdB, K18890): E. coli mdlB
  ATP-binding cassette, subfamily B, multidrug efflux pump (patA, rscA, K18891)
  ATP-binding cassette, subfamily B, multidrug efflux pump (patB, rscB, K18892)
  ATP-binding cassette, subfamily B, multidrug efflux pump (vcaM, K18893)
  ATP-binding cassette, subfamily B, multidrug efflux pump (K18894)
  ATP-binding cassette, subfamily B, salmochelin/enterobactin exporter (iroC, K18895)
  cationic antimicrobial peptide transport system ATP-binding protein (vraF, K19079)
  cationic antimicrobial peptide transport system permease protein (vraG, K19080)
  bacitracin transport system ATP-binding protein (braD, bceA, K19083)
  bacitracin transport system permease protein (braE, bceB, K19084)
  cationic peptide transport system substrate-binding protein (sapA, K19226): E. coli sapA
  cationic peptide transport system permease protein (sapB, K19227): E. coli sapB
  cationic peptide transport system permease protein (sapC, K19228): E. coli sapC
  cationic peptide transport system ATP-binding protein (sapD, K19229): E. coli sapD
  cationic peptide transport system ATP-binding protein (sapF, K19230): E. coli sapF
  bacitracin transport system ATP-binding protein (bcrA, K19309)
  bacitracin transport system permease protein (bcrB, K19310)
  Cu-processing system ATP-binding protein (nosF, K19340)
  Cu-processing system permease protein (nosY, K19341)
  pleuromutilin/lincosamide/streptogramin A transport system ATP-binding/permease protein (vga, K19349)
  lincosamide and streptogramin A transport system ATP-binding/permease protein (lsa, K19350)
  manganese/zinc transport system substrate-binding protein (psaA, scaA, K19971)
  manganese/zinc transport system permease protein (psaC, scaB, K19972)
  manganese transport system ATP-binding protein (mntA, K19973) [EC 7.2.2.5]
  manganese transport system substrate-binding protein (mntC, K19975)
  manganese transport system permease protein (mntB, K19976)
  ATP-binding cassette, subfamily C, bacteriocin exporter (blpA, lagD, K20344)
  ATP-binding cassette, subfamily B, bacterial CylB (cylB, K20386)
  lantibiotic transport system ATP-binding protein (nukF, mcdF, K20459)
  lantibiotic transport system permease protein (nukE, mcdE, K20460)
  lantibiotic transport system permease protein (nukG, mcdG, K20461)
  lantibiotic transport system ATP-binding protein (nisF, spaF, K20490)
  lantibiotic transport system permease protein (nisE, spaE, K20491)
  lantibiotic transport system permease protein (nisG, spaG, K20492)
  lantibiotic transport system permease protein (epiG, K20494)
  Vi polysaccharide transport system permease protein (vexB, K22921)
  Vi polysaccharide transport system permease protein (vexD, K22922)
  Vi polysaccharide transport system ATP-binding protein (vexC, K22923) [EC 7.6.2.12]
  putative lysine/arginine/ornithine/histidine/octopine transport system substrate-binding protein (K23055)
  putative lysine/arginine/ornithine/histidine/octopine transport system permease protein (K23056)
  putative lysine/arginine/ornithine/histidine/octopine transport system permease protein (K23057)
  putative lysine/arginine/ornithine/histidine/octopine transport system ATP-binding protein (K23058) [EC 7.4.2.1]
  arginine/lysine/histidine transporter system substrate-binding protein (artP, artI, K23059)
  arginine/lysine/histidine transport system ATP-binding protein (artR, artM, K23060) [EC 7.4.2.1]
  hydroxyproline transporter system substrate-binding protein (lhpP, K23061)
  hydroxyproline transport system permease protein (lhpM, K23062)
  hydroxyproline transport system permease protein (lhpN, K23063)
  hydroxyproline transport system ATP-binding protein (lhpO, K23064) [EC 7.4.2.1]
  beta-defensin 1 (DEFB1, K23125): human DEFB1
  sulfate/thiosulfate transport system substrate-binding protein (sbp, K23163): E. coli sbp
  ferric citrate transport system substrate-binding protein (fecB, K23181): E. coli fecB
  ferric citrate transport system permease protein (fecD, K23182): E. coli fecD
  ferric citrate transport system permease protein (fecC, K23183): E. coli fecC
  ferric citrate transport system ATP-binding protein (fecE, K23184) [EC 7.2.2.18]: E. coli fecE
  ferric enterobactin transport system substrate-binding protein (fepB, K23185): E. coli fepB
  iron-siderophore transport system permease protein (fepD, fagA, K23186): E. coli fepD
  iron-siderophore transport system permease protein (fepG, fagB, K23187): E. coli fepG
  iron-siderophore transport system ATP-binding protein (fepC, fagC, K23188) [EC 7.2.2.17, 7.2.2.-]: E. coli fepC
  ferric hydroxamate transport system substrate-binding protein (fhuD, K23227): E. coli fhuD
  ferric hydroxamate transport system permease protein (fhuB, K23228): E. coli fhuB
  galactofuranose transport system substrate-binding protein (ytfQ, K23508): E. coli ytfQ
  galactofuranose transport system permease protein (ytfT, yjfF, K23509): E. coli ytfT, yjfF
  riboflavin transport system substrate-binding protein (rfuA, K23510)
  riboflavin transport system permease protein (rfuC, K23511)
  riboflavin transport system permease protein (rfuD, K23512)
  riboflavin transport system ATP-binding protein (rfuB, K23513)
  general nucleoside transport system permease protein (nupB, K23535)
  general nucleoside transport system permease protein (nupC, K23536)
  general nucleoside transport system ATP-binding protein (nupA, K23537)
  sugar transport system substrate-binding protein (yphF, K23545): E. coli yphF
  sugar transport system permease protein (yphD, K23546): E. coli yphD
  sugar transport system ATP-binding protein (yphE, K23547): E. coli yphE
  ATP-binding cassette, subfamily B, heavy metal transporter (atm1, pexA, K24821)
  iron-siderophore transport system substrate-binding protein (fagD, cchF, K25286)
  iron-desferrioxamine transport system substrate-binding protein (desE, K25287)
  ATP-binding cassette, subfamily D (ALD), peroxisomal ABC transporter (ABCD1, PXA1, K25819) [EC 7.6.2.4]

[Compounds]
  Orthophosphate (C00009)
  L-Glutamate (C00025)
  D-Glucose (C00031)
  Heme (C00032)
  Manganese (C00034)
  Glycine (C00037)
  Zinc cation (C00038)
  L-Alanine (C00041)
  L-Lysine (C00047)
  L-Aspartate (C00049)
  Glutathione (C00051)
  Sulfate (C00059)
  L-Arginine (C00062)
  L-Glutamine (C00064)
  L-Serine (C00065)
  Copper (C00070)
  L-Ornithine (C00077)
  L-Phenylalanine (C00079)
  Urea (C00086)
  Nitrite (C00088)
  Sucrose (C00089)
  sn-Glycerol 3-phosphate (C00093)
  D-Fructose (C00095)
  Oligopeptide (C00098)
  Dipeptide (C00107)
  Choline (C00114)
  Glycerol (C00116)
  Biotin (C00120)
  D-Ribose (C00121)
  L-Leucine (C00123)
  Putrescine (C00134)
  L-Histidine (C00135)
  myo-Inositol (C00137)
  N-Acetyl-D-glucosamine (C00140)
  L-Proline (C00148)
  L-Amino acid (C00151)
  D-Mannose (C00159)
  Cobalt ion (C00175)
  D-Xylose (C00181)
  L-Valine (C00183)
  Cellobiose (C00185)
  L-Threonine (C00188)
  Maltose (C00208)
  Adenosine (C00212)
  Lactose (C00243)
  Nitrate (C00244)
  Taurine (C00245)
  Riboflavin (C00255)
  L-Arabinose (C00259)
  HCO3- (C00288)
  Nickel (C00291)
  Inosine (C00294)
  Uridine (C00299)
  Spermidine (C00315)
  Thiosulfate (C00320)
  Deoxyguanosine (C00330)
  D-Galacturonate (C00333)
  Lipopolysaccharide (C00338)
  Thiamine (C00378)
  Xylitol (C00379)
  Guanosine (C00387)
  Mannitol (C00392)
  L-Isoleucine (C00407)
  5-Aminolevulinate (C00430)
  Pectate (C00470)
  Cytidine (C00475)
  Carnitine (C00487)
  L-Cystine (C00491)
  Raffinose (C00492)
  Erythritol (C00503)
  Deoxyuridine (C00526)
  Deoxyadenosine (C00559)
  Betaine (C00719)
  D-Sorbitol (C00794)
  D-Methionine (C00855)
  Phospholipid (C00865)
  Deoxycytidine (C00881)
  Choline sulfate (C00919)
  Cyclomaltodextrin (C00973)
  alpha,alpha-Trehalose (C01083)
  Orthophosphoric monoester (C01153)
  Hydroxyproline (C01157)
  Inositol 1-phosphate (C01177)
  4-Trimethylammoniobutanoate (C01181)
  4-Amino-5-hydroxymethyl-2-methylpyrimidine (C01279)
  Sodium cation (C01330)
  Cyanate (C01417)
  D-Allose (C01487)
  Phthalate (C01606)
  Xylobiose (C01630)
  Bacitracin (C01667)
  Chitobiose (C01674)
  Nopaline (C01682)
  D-Rhamnose (C01684)
  Xanthosine (C01762)
  Lipoprotein (C01834)
  Maltotriose (C01835)
  Maltodextrin (C01935)
  Oleandomycin (C01946)
  Isomaltotriose (C02160)
  Digalacturonate (C02273)
  2-Aminoethylphosphonate (C03557)
  Galactose oligosaccharide (C03611)
  Methyl beta-D-galactoside (C03619)
  (E)-4-(Trimethylammonio)but-2-enoate (C04114)
  Octopine (C04137)
  Ciprofloxacin (C05349)
  Melibiose (C05402)
  Deoxyinosine (C05512)
  Vitamin B12 (C05776)
  Fe(III)hydroxamate (C06227)
  Fe(III)dicitrate (C06229)
  Fe-enterobactin (C06230)
  Molybdate (C06232)
  Norfloxacin (C06687)
  Capsular polysaccharide (C06705)
  Lipo-oligosaccharide (C06706)
  Teichoic acid (C06707)
  Hemine (C06767)
  Sparfloxacin (C07662)
  Moxifloxacin (C07663)
  Polymyxin B (C11612)
  Colistin sulfate (C13768)
  Fe2+ (C14818)
  Fe3+ (C14819)
  Alkanesulfonate (C15521)
  Coelichelin (C15719)
  AI-2 (C16421)
  Mannopine (C16692)
  Nickel(2+) (C19609)
  N-Formyl-4-amino-5-aminomethyl-2-methylpyrimidine (C19872)
  alpha-1,5-L-Arabinobiose (C20570)
  alpha-1,5-L-Arabinotriose (C20571)
  alpha-1,5-L-Arabinotetraose (C20572)
  Aldotetraouronic acid (C20573)
  Tungstate (C20679)
  D-Galactofuranose (C21066)
  S-Methyl-L-cysteine (C22040)
  Maltotetraose (G00457)

This pathway is ABC transporters.
KEGG reference pathway map02010

[Cross-references]
  GO: 0043190 0043191 0043192
  TC: 3.A.1

[References]
  Tomii K and Kanehisa M. A comparative analysis of ABC transporters in complete microbial genomes. Genome Res 8:1048-59 (1998) PMID:9799792
  Sperandeo P et al. Functional analysis of the protein machinery required for transport of lipopolysaccharide to the outer membrane of Escherichia coli. J Bacteriol 190:4460-9 (2008) doi:10.1128/JB.00270-08
  Ruiz N et al. Identification of two inner-membrane proteins required for the transport of lipopolysaccharide to the outer membrane of Escherichia coli. Proc Natl Acad Sci U S A 105:5537-42 (2008) doi:10.1073/pnas.0801196105
  Omata T et al. Identification of an ATP-binding cassette transporter involved in bicarbonate uptake in the cyanobacterium Synechococcus sp. strain PCC 7942. Proc Natl Acad Sci U S A 96:13571-6 (1999) doi:10.1073/pnas.96.23.13571
  Quintero MJ et al. Identification of genes encoding amino acid permeases by inactivation of selected ORFs from the Synechocystis genomic sequence. Genome Res 11:2034-40 (2001) doi:10.1101/gr.196301
  Picossi S et al. ABC-type neutral amino acid permease N-I is required for optimal diazotrophic growth and is repressed in the heterocysts of Anabaena sp. strain PCC 7120. Mol Microbiol 57:1582-92 (2005) doi:10.1111/j.1365-2958.2005.04791.x
  Valladares A et al. An ABC-type, high-affinity urea permease identified in cyanobacteria. Mol Microbiol 43:703-15 (2002) doi:10.1046/j.1365-2958.2002.02778.x
  Richard-Fogal CL et al. Topology and function of CcmD in cytochrome c maturation. J Bacteriol 190:3489-93 (2008) doi:10.1128/JB.00146-08
  Suzuki H et al. The yliA, -B, -C, and -D genes of Escherichia coli K-12 encode a novel glutathione importer with an ATP-binding cassette. J Bacteriol 187:5861-7 (2005) doi:10.1128/JB.187.17.5861-5867.2005
  Novikova M et al. The Escherichia coli Yej transporter is required for the uptake of translation inhibitor microcin C. J Bacteriol 189:8361-5 (2007) doi:10.1128/JB.01028-07
  Tikhonova EB et al. Reconstitution of the Escherichia coli macrolide transporter: the periplasmic membrane fusion protein MacA stimulates the ATPase activity of MacB. Mol Microbiol 63:895-910 (2007) doi:10.1111/j.1365-2958.2006.05549.x
  Yamanaka H et al. MacAB is involved in the secretion of Escherichia coli heat-stable enterotoxin II. J Bacteriol 190:7693-8 (2008) doi:10.1128/JB.00853-08
  PubMed ids linked to this entry: 10557362, 11731493, 11929526, 16109926, 16135226, 17214741, 17873039, 18326572, 18375759, 18424520, 18805970, 9799792
